glycogen synthase kinase 3 alpha
Class: enzyme
Family: GSK subfamily
Genes: human GSK3A; mouse Gsk3a; rat Gsk3a

Ligands:
1. AZD1080 (inhibitor, inhibition; pKi 8.2; human; PMID 23410232)
2. CHIR-98014 (inhibitor, inhibition; pIC50 9.2; human; PMID 12606497)
3. GSK-3 inhibitor IX (inhibitor, inhibition; pIC50 8.3; pig; PMID 14761195, 14700633)
4. GSK-3 inhibitor X (inhibitor, inhibition; pIC50 8.0; pig; PMID 14761195)
5. SB 216763 (inhibitor, inhibition; pIC50 8.1; human; PMID 11033082)
6. SB-415286 (inhibitor, inhibition; pIC50 7.4; human; PMID 11033082)
7. aloisine A (inhibitor, inhibition; pIC50 6.3; human; PMID 12519061)
8. laduviglusib (inhibitor, inhibition; pIC50 8.0; human; PMID 12606497)
9. rucaparib metabolite M324 (inhibitor, inhibition; pIC50 6.2; human; PMID 38335967)
10. voruciclib (inhibitor, inhibition, non-selective; pIC50 7.8; human; PMID 26606677)